EC 2.5.1.42: geranylgeranylglycerol-phosphate geranylgeranyltransferase

Other names: (S)-2,3-di-O-geranylgeranylglyceryl phosphate synthase; DGGGPS; DGGGP synthase
Class: Transferases (EC 2.-.-.-) > Transferring alkyl or aryl groups, other than methyl groups (EC 2.5.-.-) > Transferring alkyl or aryl groups, other than methyl groups (EC 2.5.1.-)
Reaction catalysed:
- sn-3-O-(geranylgeranyl)glycerol 1-phosphate + (2E,6E,10E)-geranylgeranyl diphosphate = 2,3-bis-O-(geranylgeranyl)-sn-glycerol 1-phosphate + diphosphate
Rhea reactions: sn-3-O-(geranylgeranyl)glycerol 1-phosphate + (2E,6E,10E)-geranylgeranyl diphosphate = 2,3-bis-O-(geranylgeranyl)-sn-glycerol 1-phosphate + diphosphate (RHEA:18109)
Comments:
- Carries out the second prenyltransfer reaction involved in the formation of polar membrane lipids in archaea.
- 4-Hydroxybenzoate, 1,4-dihydroxy 2-naphthoate, homogentisate and alpha-glycerophosphate cannot act as prenyl-acceptor substrates.
- The other enzymes involved in the biosynthesis of polar lipids in archaea are EC 1.1.1.261, EC 2.5.1.41, which, together with this enzyme, alkylates the hydroxy groups of glycerol 1-phosphate to yield unsaturated archaetidic acid, which is acted upon by EC 2.7.7.67 to form CDP-unsaturated archaeol.
- The final step in the pathway involves the addition of L-serine, with concomitant removal of CMP, leading to the production of unsaturated archaetidylserine.
Cofactors recorded on its proteins: Mg(2+) (40), Ca(2+) (1)
Pathways recorded on its proteins:
- Membrane lipid metabolism; glycerophospholipid metabolism (40)

Swiss-Prot proteins (40 in 40 organisms):
- Archaeoglobus fulgidus (strain ATCC 49558 / DSM 4304 / JCM 9628 / NBRC 100126 / VC-16): AF_0404 (O29843)
- Halobacterium salinarum (strain ATCC 29341 / DSM 671 / R1): OE_1921R (B0R3S1)
- Halobacterium salinarum (strain ATCC 700922 / JCM 11081 / NRC-1) (Halobacterium halobium): VNG_0610G (Q9HRP0)
- Haloquadratum walsbyi (strain DSM 16790 / HBSQ001): HQ_1884A (Q18J00)
- Hyperthermus butylicus (strain DSM 5456 / JCM 9403 / PLM1-5): Hbut_0025 (A2BIU7)
- Ignicoccus hospitalis (strain KIN4/I / DSM 18386 / JCM 14125): Igni_0416 (A8A9J7)
- Korarchaeum cryptofilum (strain OPF8): Kcr_1480 (B1L6Z7)
- Metallosphaera sedula (strain ATCC 51363 / DSM 5348 / JCM 9185 / NBRC 15509 / TH2): Msed_1933 (A4YI21)
- Methanobrevibacter smithii (strain ATCC 35061 / DSM 861 / OCM 144 / PS): Msm_0941 (A5ULR8)
- Methanocaldococcus jannaschii (strain ATCC 43067 / DSM 2661 / JAL-1 / JCM 10045 / NBRC 100440) (Methanococcus jannaschii): MJ0279 (Q57727)
- Methanococcoides burtonii (strain DSM 6242 / NBRC 107633 / OCM 468 / ACE-M): Mbur_1679 (Q12VF3)
- Methanococcus aeolicus (strain ATCC BAA-1280 / DSM 17508 / OCM 812 / Nankai-3): Maeo_1040 (A6UVU6)
- Methanococcus maripaludis (strain C5 / ATCC BAA-1333): MmarC5_1730 (A4G0P3)
- Methanococcus maripaludis (strain C6 / ATCC BAA-1332): MmarC6_0995 (A9A8Y7)
- Methanococcus maripaludis (strain C7 / ATCC BAA-1331): MmarC7_0950 (A6VHU1)
- Methanococcus maripaludis (strain DSM 14266 / JCM 13030 / NBRC 101832 / S2 / LL): MMP1677 (Q6LWN2)
- Methanococcus vannielii (strain ATCC 35089 / DSM 1224 / JCM 13029 / OCM 148 / SB): Mevan_0977 (A6UQV8)
- Methanocorpusculum labreanum (strain ATCC 43576 / DSM 4855 / Z): Mlab_0795 (A2SRL0)
- Methanoculleus marisnigri (strain ATCC 35101 / DSM 1498 / JR1): Memar_1697 (A3CW74)
- Methanopyrus kandleri (strain AV19 / DSM 6324 / JCM 9639 / NBRC 100938): MK0953 (Q8TWS9)
- Methanoregula boonei (strain DSM 21154 / JCM 14090 / 6A8): Mboo_1843 (A7I9E7)
- Methanosarcina acetivorans (strain ATCC 35395 / DSM 2834 / JCM 12185 / C2A): MA_0961 (Q8TS44)
- Methanosarcina barkeri (strain Fusaro / DSM 804): Mbar_A1863 (Q46BD9)
- Methanosarcina mazei (strain ATCC BAA-159 / DSM 3647 / Goe1 / Go1 / JCM 11833 / OCM 88) (Methanosarcina frisia): MM_2075 (Q8PV96)
- Methanosphaera stadtmanae (strain ATCC 43021 / DSM 3091 / JCM 11832 / MCB-3): Msp_0634 (Q2NGM1)
- Methanospirillum hungatei JF-1 (strain ATCC 27890 / DSM 864 / NBRC 100397 / JF-1): Mhun_0625 (Q2FN44)
- Methanothermobacter thermautotrophicus (strain ATCC 29096 / DSM 1053 / JCM 10044 / NBRC 100330 / Delta H) (Methanobacterium thermoautotrophicum): MTH_1098 (O27170)
- Methanothrix thermoacetophila (strain DSM 6194 / JCM 14653 / NBRC 101360 / PT) (Methanosaeta thermophila): Mthe_1142 (A0B8A0)
- Natronomonas pharaonis (strain ATCC 35678 / DSM 2160 / CIP 103997 / JCM 8858 / NBRC 14720 / NCIMB 2260 / Gabara) (Halobacterium pharaonis): NP_4470A (Q3INH7)
- Pyrococcus abyssi (strain GE5 / Orsay): PYRAB00300 (Q9V2P5)
- Pyrococcus furiosus (strain ATCC 43587 / DSM 3638 / JCM 8422 / Vc1): PF1963 (Q8TZM7)
- Pyrococcus horikoshii (strain ATCC 700860 / DSM 12428 / JCM 9974 / NBRC 100139 / OT-3): PH0027 (O57753)
- Saccharolobus solfataricus (strain ATCC 35092 / DSM 1617 / JCM 11322 / P2) (Sulfolobus solfataricus): ubiA-2 (Q9UWY6)
- Sulfolobus acidocaldarius (strain ATCC 33909 / DSM 639 / JCM 8929 / NBRC 15157 / NCIMB 11770): Saci_1565 (Q4J8K2)
- Sulfurisphaera tokodaii (strain DSM 16993 / JCM 10545 / NBRC 100140 / 7) (Sulfolobus tokodaii): STK_14510 (Q971A3)
- Thermococcus gammatolerans (strain DSM 15229 / JCM 11827 / EJ3): TGAM_1764 (C5A1J7)
- Thermococcus kodakarensis (strain ATCC BAA-918 / JCM 12380 / KOD1) (Pyrococcus kodakaraensis (strain KOD1)): TK1957 (Q5JDN5)
- Thermococcus onnurineus (strain NA1): TON_1950 (B6YW76)
- Thermococcus sibiricus (strain DSM 12597 / MM 739): TSIB_0711 (C6A2C9)
- Thermofilum pendens (strain DSM 2475 / Hrk 5): Tpen_1449 (A1S066)
